Curated chemical-gene interactions, Comparative Toxicogenomics Database
Organism: Gallus gallus

The compound results in decreased activity of protein:
- ACHE, PNPLA6 (PMID 7713347)

Compound: Carbaryl (MeSH D012721)
